Caption: Mechanistic pathways of the supported Re(I) catalyst in photochemical CO2 reduction by the mixed heterogeneous binary system
Paper: Mechanistic insights on CO2 fixation via electrochemical and photocatalytic reduction. Sawaira Altaf, et al. RSC Adv. 2025 Sep 30;15(43). PMC12481243, S8
Pathway figure: Mechanistic pathways of the supported Re(I) catalyst in photochemical CO2 reduction by the mixed heterogeneous binary system
